Category: A variety of tumor cell lines
Organism: Homo sapiens
Source: UniProt tissue, tissue

Members (4):
DYRK1B, HABP4, RXRB, TMPRSS9